Source: MetaCyc pathway diagram

Processes:
1. 4 H+ + 4 Mn2+ + O2 => 4 Mn+3 + 2 H2O
   catalysed by: MoxA; McoA
2. 6 H2O + O2 + 4 Mn+3 => 4 MnIVO2 + H+
   catalysed by: McoA

Pathway name: manganese oxidation II

Identifier: PWY-6592
